Pathway: tricarboxylic acid cycle
Organism: Rickettsia massiliae

Class: Carbohydrate metabolism

Sub-pathway: isocitrate from oxaloacetate
Step 1 of 2: Citrate synthase, gene gltA, UniProt Q59748, EC 2.3.3.16
  oxaloacetate + acetyl-CoA + H2O = citrate + CoA + H(+) [RHEA:16845]
